Curated chemical-gene interactions, Comparative Toxicogenomics Database
Organism: Ovis aries

The compound results in decreased activity of protein alternative form:
- PRKG1 (PMID 21351102)

The compound results in increased metabolism of protein alternative form:
- PRKG1 (PMID 21351102)

Interactions in context:
- MT1 protein results in decreased susceptibility to the compound (PMID 16723513)
- [the compound results in increased abundance of Peroxynitrous Acid] which results in increased metabolism of NOS3 protein (PMID 12489993)
- tetrakis(N-methyl-4-pyridiniumyl)porphine manganese(III) complex inhibits the reaction [the compound results in decreased activity of PRKG1 protein alternative form] (PMID 21351102)
- tetrakis(N-methyl-4-pyridiniumyl)porphine manganese(III) complex inhibits the reaction [the compound results in increased metabolism of PRKG1 protein alternative form] (PMID 21351102)

Compound: spermine nitric oxide complex (MeSH C091861)
